Pathway: gluconeogenesis
Organism: Staphylococcus xylosus

Class: Carbohydrate biosynthesis

Member: Fructose-1,6-bisphosphatase class 3, gene fbp, UniProt A0SJA5, EC 3.1.3.11
  beta-D-fructose 1,6-bisphosphate + H2O = beta-D-fructose 6-phosphate + phosphate [RHEA:11064]
  Cofactors: Mn(2+)
  Evidence for the pathway: by sequence model
